Left side:
- 3-oxo-(11Z)-docosenoyl-CoA [3-oxo-(11Z)-docos-11-enoyl-CoA(4−)]: CHEBI:232890; formula C43H70N7O18P3S, charge -4; SMILES CCCCCCCCCC/C=C\CCCCCCCC(=O)CC(=O)SCCNC(=O)CCNC(=O)[C@H](O)C(C)(C)COP(=O)([O-])OP(=O)([O-])OC[C@H]1O[C@@H](n2cnc3c(N)ncnc32)[C@H](O)[C@@H]1OP(=O)([O-])[O-]
- CoA [coenzyme A(4−)]: CHEBI:57287; formula C21H32N7O16P3S, charge -4; SMILES CC(C)(COP(=O)([O-])OP(=O)([O-])OC[C@H]1O[C@@H](n2cnc3c(N)ncnc32)[C@H](O)[C@@H]1OP(=O)([O-])[O-])[C@@H](O)C(=O)NCCC(=O)NCCS
Right side:
- (9Z)-eicosenoyl-CoA [(9Z)-icos-9-enoyl-CoA(4−)]: CHEBI:232891; formula C41H68N7O17P3S, charge -4; SMILES CCCCCCCCCC/C=C\CCCCCCCC(=O)SCCNC(=O)CCNC(=O)[C@H](O)C(C)(C)COP(=O)([O-])OP(=O)([O-])OC[C@H]1O[C@@H](n2cnc3c(N)ncnc32)[C@H](O)[C@@H]1OP(=O)([O-])[O-]
- acetyl-CoA [acetyl-CoA(4−)]: CHEBI:57288; formula C23H34N7O17P3S, charge -4; SMILES CC(=O)SCCNC(=O)CCNC(=O)[C@H](O)C(C)(C)COP(=O)([O-])OP(=O)([O-])OC[C@H]1O[C@@H](n2cnc3c(N)ncnc32)[C@H](O)[C@@H]1OP(=O)([O-])[O-]
Reaction SMILES (left to right): CCCCCCCCCC/C=C\CCCCCCCC(=O)CC(=O)SCCNC(=O)CCNC(=O)[C@H](O)C(C)(C)COP(=O)([O-])OP(=O)([O-])OC[C@H]1O[C@@H](N2C=NC3=C2N=CN=C3N)[C@H](O)[C@@H]1OP(=O)([O-])[O-].CC(C)(COP(=O)([O-])OP(=O)([O-])OC[C@H]1O[C@@H](N2C=NC3=C2N=CN=C3N)[C@H](O)[C@@H]1OP(=O)([O-])[O-])[C@@H](O)C(=O)NCCC(=O)NCCS>>CCCCCCCCCC/C=C\CCCCCCCC(=O)SCCNC(=O)CCNC(=O)[C@H](O)C(C)(C)COP(=O)([O-])OP(=O)([O-])OC[C@H]1O[C@@H](N2C=NC3=C2N=CN=C3N)[C@H](O)[C@@H]1OP(=O)([O-])[O-].CC(=O)SCCNC(=O)CCNC(=O)[C@H](O)C(C)(C)COP(=O)([O-])OP(=O)([O-])OC[C@H]1O[C@@H](N2C=NC3=C2N=CN=C3N)[C@H](O)[C@@H]1OP(=O)([O-])[O-]
Status: preliminary, chemically balanced.

Enzymes curated in Swiss-Prot (5 proteins, 3 organisms):
- Homo sapiens (Human): ACAA1, 3-ketoacyl-CoA thiolase, peroxisomal (P09110; physiological direction left-to-right; curator inference; PMID:2882519)
- Mus musculus (Mouse): Acaa1b, 3-ketoacyl-CoA thiolase B, peroxisomal (Q8VCH0; physiological direction left-to-right; by similarity); Acaa1a, 3-ketoacyl-CoA thiolase A, peroxisomal (Q921H8; physiological direction left-to-right; by similarity)
- Rattus norvegicus (Rat): Acaa1b, 3-ketoacyl-CoA thiolase B, peroxisomal (P07871; physiological direction left-to-right; by similarity); Acaa1a, 3-ketoacyl-CoA thiolase A, peroxisomal (P21775; physiological direction left-to-right; by similarity)

Literature: PMID:7042878

These participants make up RHEA:83331: 3-oxo-(11Z)-docosenoyl-CoA + CoA = (9Z)-eicosenoyl-CoA + acetyl-CoA
Gene Ontology function: GO:0003988 acetyl-CoA C-acyltransferase activity
Comment: Inferred from experimental evidence in parent RHEA:78899.
Specific form of: a long-chain fatty acyl-CoA + acetyl-CoA = a long-chain 3-oxo-fatty acyl-CoA + CoA (RHEA:78899)
